MNXR206502: reaction in the MetaNetX namespace

Reaction: octadecanoyl-CoA (MNXM1104352) + NADPH (MNXM738702) = 3-hydroxyoctadecanoyl-CoA (MNXM1363898) + NADP(+) (MNXM5)
Not balanced or not checked.

The same reaction in each source database:
- VMH RE0581C: h + Nicotinamide adenine dinucleotide phosphate - reduced + 3-Oxooctadecanoyl-CoA => Nicotinamide adenine dinucleotide phosphate + 3-hydroxyoctadecanoyl-CoA
- VMH RE0581R: h + Nicotinamide adenine dinucleotide phosphate - reduced + 3-Oxooctadecanoyl-CoA => Nicotinamide adenine dinucleotide phosphate + 3-hydroxyoctadecanoyl-CoA
